Cycotiamine (JAN/INN)
KEGG drug D09805

Properties:
Formula: C13H16N4O3S
Exact mass: 308.0943
Mol weight: 308.36

Efficacy:
Supplement (vitamin B1)

Comment:
Vitamin B1 derivative

Cross-references:
CAS: 6092-18-8
PubChem: 124490545
LigandBox: D09805
